MNXR198526: phosphoethanolamine N-methyltransferase

Reaction: S-adenosyl-L-homocysteine + H(+) + phosphocholine = (S)-S-adenosyl-L-methionine + N,N-dimethylethanolamine phosphate
Mass and charge balanced.
EC numbers: 2.1.1.103 (phosphoethanolamine N-methyltransferase)

The same reaction in each source database:
- SABIO-RK 6444: S-Adenosyl-L-methionine + Phosphodimethylethanolamine = S-Adenosyl-L-homocysteine + Choline phosphate
